Reaction: Phosphoenolpyruvate + Isoguanosine 5'-diphosphate <-> Pyruvate + Isoguanosine 5'-triphosphate (SABIO-RK)

Oryctolagus cuniculus: pyruvate kinase (EC 2.7.1.40), PKM (P11974). Source: Nucleotide specificity of pyruvate kinase and phosphoenolpyruvate carboxykinase (PMID 1009117).
  - Phosphoenolpyruvate + Isoguanosine 5'-diphosphate => Isoguanosine 5'-triphosphate + Pyruvate; tissue muscle; rate law Michaelis-Menten; pH 7.4, 25 °C; concentration(Phosphoenolpyruvate) 0.0005 M, Vmax 0.001982 mol s^-1 g^-1, Km(Isoguanosine 5'-diphosphate) 0.00041 M